Category: CD16- NK cells
Organism: Homo sapiens
Source: CellTypist, cell subtype

Members (12):
- ADGRG3, CCL3, CD160, CLIC3, CXCL3, FCER1G, GNLY, GSTP1, IRF8, LDB2, NKG7, TYROBP